A compound

Properties:
  Formula: C6H14NO8P
  Exact mass: 259.0457
  Mol weight: 259.15

Reactions:
  this compound <=> D-Glucosamine 6-phosphate (R02060, EC 5.4.2.10)
  Acetyl-CoA + this compound <=> CoA + N-Acetyl-alpha-D-glucosamine 1-phosphate (R05332, EC 2.3.1.157)

Pathways:
  Amino sugar and nucleotide sugar metabolism (map00520)
  Metabolic pathways (map01100)
  Biosynthesis of nucleotide sugars (map01250)
  Insulin resistance (map04931)
  Diabetic cardiomyopathy (map05415)

Modules:
  UDP-GlcNAc biosynthesis, prokaryotes, Fru-6P => UDP-GlcNAc (M00909)
  UDP-MurNAc biosynthesis, Fru-6P => UDP-MurNAc (M00995)

The compound described above: alpha-D-Glucosamine 1-phosphate
KEGG compound C06156
Also called: D-Glucosamine 1-phosphate

Cross-references:
  CAS: 2152-75-2
  PubChem: 8412
  ChEBI: 27625
  KNApSAcK: C00019579
  PDB-CCD: GP1[PDBj] L1L[PDBj]
  J-GLOBAL: J1.531.908I
